A KEGG ortholog group

Pathways
* Cytokine-cytokine receptor interaction (map04060)
* JAK-STAT signaling pathway (map04630)
* Hematopoietic cell lineage (map04640)

Functional classification
* KEGG Orthology (KO) > Brite Hierarchies > Protein families: signaling and cellular processes > Cytokine receptors
* KEGG Orthology (KO) > Brite Hierarchies > Protein families: signaling and cellular processes > CD molecules
* Cytokine receptors > Interleukin receptor families > IL2 receptor family
* CD molecules > Proteins

The ortholog described above: interleukin 9 receptor
KEGG ortholog K05073
Symbol: IL9R, CD129

Genes in model organisms
* Homo sapiens (human): IL9R
* Mus musculus (house mouse): Il9r
* Rattus norvegicus (rat): Il9r

Cross-references
* GO: 0004919

References
* Renauld JC et al. Expression cloning of the murine and human interleukin 9 receptor cDNAs. Proc Natl Acad Sci U S A 89:5690-4 (1992) PMID:1376929
* Knoops L and Renauld JC. IL-9 and its receptor: from signal transduction to tumorigenesis. Growth Factors 22:207-15 (2004) doi:10.1080/08977190410001720879
